# ZNF394 (zinc finger protein 394)

Organism: Homo sapiens
Source: CollecTRI2
Regulator class: DNA-binding transcription factor
Content: signed links from curated resources and from text mining of abstracts (ExTRI2); counts in brackets are statements of an increase or a decrease

Repressed targets (1):
- JUN (Jun proto-oncogene, AP-1 transcription factor subunit): ExTRI2; PMID 15249231
